Trk receptor signaling mediated by PI3K and PLC-gamma (part 3 of 4)
Source: NCI Pathway Interaction Database, through Pathway Commons. Organism: Homo sapiens.
These relations were computed from reaction records, so a cited paper may support only one of the underlying steps.

Binary relations derived from the pathway's reactions:
LYN changes the state of ARFGAP1 [PMID 1319997, 1708307, 2558572, 3144974, 8125934, 8316840 and 21 more]; CALM1, CALM2, CALM3 [PMID 1319997, 1708307, 2558572, 3144974, 8125934, 8316840 and 23 more]; CHN2 [PMID 1319997, 1708307, 2558572, 3144974, 8125934, 8316840 and 21 more]; HRAS [PMID 1319997, 1371879, 1377053, 1379346, 1569084, 1708307 and 150 more]; KRAS [PMID 1319997, 1371879, 1377053, 1569084, 1708307, 1721591 and 130 more]; NFATC2 [PMID 1319997, 1708307, 2558572, 3144974, 8125934, 8316840 and 21 more]; NRAS [PMID 1319997, 1371879, 1377053, 1379346, 1569084, 1708307 and 134 more]; PRKCA [PMID 1319997, 1334462, 1708307, 2196173, 2558572, 3144974 and 38 more]; PRKCB [PMID 1319997, 1334462, 1708307, 2196173, 2558572, 3144974 and 32 more]; PRKCD [PMID 1319997, 1334462, 1708307, 2196173, 2558572, 3144974 and 47 more]; PRKCE [PMID 1319997, 1334462, 1708307, 2196173, 2558572, 3144974 and 37 more]; PRKCG [PMID 1319997, 1708307, 2558572, 3144974, 8125934, 8316840 and 23 more]; PRKCH [PMID 1319997, 1708307, 2558572, 3144974, 8125934, 8316840 and 21 more]; PRKCQ [PMID 1319997, 1334462, 1708307, 2196173, 2558572, 3144974 and 39 more]; PRRT2 [PMID 1319997, 1708307, 2558572, 3144974, 8125934, 8316840 and 22 more]; RASGRP1 [PMID 1319997, 1334462, 1708307, 2196173, 2558572, 3144974 and 33 more]; RASGRP2 [PMID 1319997, 1334462, 1708307, 2196173, 2558572, 3144974 and 33 more]; RRAS [PMID 1319997, 1708307, 2558572, 3144974, 8125934, 8316840 and 29 more]; TRPC3 [PMID 1319997, 1334462, 1708307, 2196173, 2558572, 3144974 and 31 more].
NGF changes the state of AGAP2, EPB41L1 [PMID 11136977]; PIK3CA, PIK3R1 [PMID 11136977, 11312266].
NRAS changes the state of ABI1 [PMID 1652056, 7982920, 8052307, 9029085, 9307042, 9593664 and 38 more]; ABI2, WASF1 [PMID 1652056, 7982920, 8052307, 9029085, 9307042, 9593664 and 25 more]; ADAP1 [PMID 1652056, 7982920, 8052307, 9029085, 9307042, 9593664 and 24 more]; AKT1 [PMID 1652056, 7637810, 7982920, 8052307, 8524413, 8617294 and 63 more]; AKT2, AKT3 [PMID 1652056, 7982920, 8052307, 9029085, 9307042, 9512493 and 24 more]; APC, ARHGEF4 [PMID 1652056, 7982920, 8052307, 9029085, 9307042, 9593664 and 24 more]; ARAP3 [PMID 1652056, 7982920, 8052307, 9029085, 9307042, 9593664 and 24 more]; ARF6 [PMID 1652056, 7982920, 8052307, 9029085, 9307042, 9593664 and 27 more]; BRK1, CYFIP2, NCKAP1 [PMID 1652056, 7982920, 8052307, 9029085, 9307042, 9593664 and 35 more]; BTK, ITK [PMID 1652056, 7982920, 8052307, 9029085, 9307042, 9326591 and 24 more]; CYTH1 [PMID 1652056, 7982920, 8052307, 9029085, 9072969, 9307042 and 25 more]; CYTH2 [PMID 1652056, 7982920, 8052307, 9029085, 9072969, 9307042 and 27 more]; CYTH3 [PMID 1652056, 7982920, 8052307, 9029085, 9072969, 9307042 and 28 more]; DOK1 [PMID 1652056, 7982920, 8052307, 9029085, 9307042, 9593664 and 25 more]; EPS8, SOS1 [PMID 1652056, 7982920, 8052307, 9029085, 9307042, 9593664 and 29 more]; GAB1 [PMID 1652056, 7982920, 8052307, 9029085, 9307042, 9593664 and 28 more]; GSN [PMID 1652056, 7982920, 8052307, 8744948, 9029085, 9307042 and 24 more]; HRAS [PMID 1549362, 1652056, 2116237, 2121370, 2833817, 7637787 and 55 more]; MTOR [PMID 1652056, 7982920, 8052307, 9029085, 9307042, 9593664 and 27 more]; PDPK1 [PMID 1652056, 7982920, 8052307, 9029085, 9307042, 9593664 and 25 more]; PIK3CA [PMID 1652056, 7982920, 8052307, 9029085, 9307042, 9593664 and 23 more]; RAC1 [PMID 1652056, 7627555, 7982920, 8052307, 9029085, 9307042 and 67 more]; SGK1 [PMID 1652056, 7982920, 8052307, 9029085, 9307042, 9593664 and 25 more]; VAV2 [PMID 1652056, 7982920, 8052307, 9029085, 9307042, 9438848 and 25 more]; WASF2 [PMID 1652056, 7982920, 8052307, 9029085, 9307042, 9593664 and 34 more].
NTRK1 changes the state of AGAP2, EPB41L1, PIK3CA, PIK3R1 [PMID 11136977].
Each of ORAI1, TRPC3 changes the state of CALM1 [PMID 1309948, 1883394, 2457808, 2844759, 5961668, 6122609 and 83 more]; CALM2, CALM3 [PMID 1883394, 8125934, 9846481, 10677043, 11287959, 11972023 and 13 more]; CAMK2A [PMID 1883394, 8125934, 9846481, 10677043, 10777564, 11287959 and 16 more]; CSNK1A1 [PMID 1883394, 8125934, 9630228, 9846481, 10677043, 11287959 and 11 more]; FKBP1A [PMID 1715244, 1883394, 8125934, 9846481, 10677043, 11287959 and 11 more]; MAPK1, MAPK3 [PMID 1330321, 1883394, 7898932, 7992057, 8125934, 8223433 and 84 more]; NFATC2 [PMID 1309948, 1883394, 2457808, 2844759, 5961668, 6218823 and 74 more]; NFATC3 [PMID 1309948, 1883394, 2457808, 2844759, 5961668, 6218823 and 71 more]; NOS3 [PMID 1883394, 8125934, 9846481, 10677043, 11287959, 11972023 and 11 more]; PPP3CB [PMID 1309948, 1883394, 2457808, 2844759, 5961668, 6218823 and 75 more]; PRKCA [PMID 1309948, 1883394, 2457808, 2844759, 5961668, 6218823 and 82 more]; PRKCB [PMID 1309948, 1883394, 2457808, 2844759, 5961668, 6218823 and 76 more]; PRKCD [PMID 1309948, 1883394, 2457808, 2844759, 5961668, 6218823 and 68 more]; PRKCG [PMID 1883394, 8125934, 9296496, 9846481, 10677043, 11287959 and 12 more]; PRRT2 [PMID 1883394, 8125934, 9846481, 10677043, 11287959, 11532940 and 11 more]; PTK2B [PMID 1883394, 8125934, 9846481, 10677043, 11287959, 11972023 and 12 more]; PTK2 [PMID 1883394, 8125934, 9846481, 10583594, 10677043, 11287959 and 11 more]; RASGRP2 [PMID 1309948, 1883394, 2457808, 2844759, 5961668, 6218823 and 73 more]; SPHK1 [PMID 1883394, 8125934, 9846481, 10463951, 10677043, 11287959 and 11 more].
PDGFB changes the state of ABI1 [PMID 1374684, 1381348, 1652056, 2466336, 2833705, 7543144 and 163 more]; ABI2, WASF1 [PMID 1374684, 1381348, 1652056, 2466336, 2833705, 7543144 and 151 more]; ADAP1 [PMID 1652056, 7982920, 8052307, 9029085, 9307042, 9593664 and 24 more]; AKT1 [PMID 1374684, 1381348, 1652056, 2466336, 2833705, 7543144 and 185 more]; AKT2 [PMID 1374684, 1381348, 1652056, 2466336, 2833705, 7543144 and 149 more]; AKT3 [PMID 1374684, 1381348, 1652056, 2466336, 2833705, 7543144 and 144 more]; APC, ARHGEF4 [PMID 1652056, 7982920, 8052307, 9029085, 9307042, 9593664 and 24 more]; ARAP3 [PMID 1652056, 7982920, 8052307, 9029085, 9307042, 9593664 and 24 more]; ARF6 [PMID 1652056, 7982920, 8052307, 9029085, 9307042, 9593664 and 27 more]; ARFGAP1 [PMID 1708307, 8125934, 8316840, 8903320, 9115251, 9388229 and 14 more]; BRK1, CYFIP2, NCKAP1, WASF2 [PMID 1374684, 1381348, 1652056, 2466336, 2833705, 7543144 and 159 more]; BTK [PMID 1374684, 1381348, 1652056, 2466336, 2833705, 7543144 and 159 more]; CALM1 [PMID 1708307, 8125934, 8316840, 8903320, 9115251, 9398617 and 19 more]; CALM2, CALM3 [PMID 1708307, 8125934, 8316840, 8903320, 9115251, 9398617 and 16 more]; CHN2 [PMID 1708307, 8125934, 8316840, 8903320, 9115251, 9398617 and 14 more]; CYTH1 [PMID 1652056, 7982920, 8052307, 9029085, 9072969, 9307042 and 25 more]; CYTH2 [PMID 1652056, 7982920, 8052307, 9029085, 9072969, 9307042 and 27 more]; CYTH3 [PMID 1652056, 7982920, 8052307, 9029085, 9072969, 9307042 and 28 more]; DOK1 [PMID 1652056, 7982920, 8052307, 9029085, 9307042, 9593664 and 26 more]; EPS8 [PMID 1652056, 7982920, 8052307, 9029085, 9307042, 9593664 and 29 more]; GAB1 [PMID 1374684, 1381348, 1652056, 2466336, 2833705, 7543144 and 147 more]; GSN [PMID 1652056, 7982920, 8052307, 8744948, 9029085, 9307042 and 24 more]; HRAS [PMID 1371879, 1377053, 1379346, 1549362, 1569084, 1652056 and 212 more]; ITK [PMID 1374684, 1381348, 1652056, 2466336, 2833705, 7543144 and 147 more]; KRAS [PMID 1371879, 1377053, 1569084, 1708307, 1721591, 1898771 and 128 more]; MTOR [PMID 1652056, 7982920, 8052307, 9029085, 9307042, 9593664 and 27 more]; NFATC2 [PMID 1708307, 8125934, 8316840, 8903320, 9115251, 9398617 and 14 more]; NRAS [PMID 1371879, 1377053, 1379346, 1569084, 1708307, 1721591 and 136 more]; PDPK1 [PMID 1374684, 1381348, 1652056, 2466336, 2833705, 7543144 and 146 more]; PIK3CA [PMID 1652056, 7637810, 7982920, 8052307, 8086421, 8090789 and 32 more].
PDGFB changes the state of PRKCA [PMID 1708307, 8125934, 8316840, 8319594, 8486706, 8903320 and 22 more]; PRKCB, PRKCG [PMID 1708307, 8125934, 8316840, 8319594, 8903320, 9115251 and 16 more]; PRKCD [PMID 1708307, 7935392, 8125934, 8316840, 8319594, 8903320 and 20 more]; PRKCE [PMID 1708307, 7737351, 8125934, 8316840, 8319594, 8486706 and 20 more]; PRKCH [PMID 1708307, 8125934, 8316840, 8319594, 8903320, 9115251 and 14 more]; PRKCQ [PMID 1708307, 3919143, 8125934, 8316840, 8319594, 8903320 and 20 more]; PRRT2 [PMID 1708307, 8125934, 8316840, 8903320, 9115251, 9398617 and 15 more]; RAC1 [PMID 1374684, 1381348, 1652056, 2466336, 2833705, 7543144 and 254 more]; RASGRP1 [PMID 1708307, 8125934, 8316840, 8903320, 9115251, 9398617 and 15 more]; RASGRP2 [PMID 1708307, 8125934, 8316840, 8903320, 9115251, 9398617 and 15 more]; RRAS [PMID 1708307, 8125934, 8316840, 8903320, 9115251, 9228027 and 22 more]; SGK1 [PMID 1652056, 7982920, 8052307, 9029085, 9307042, 9593664 and 25 more]; SOS1 [PMID 1374684, 1381348, 1652056, 2466336, 2833705, 7543144 and 167 more]; TRPC3 [PMID 1708307, 8125934, 8316840, 8903320, 9115251, 9398617 and 14 more]; VAV2 [PMID 1374684, 1381348, 1652056, 2466336, 2833705, 7543144 and 155 more].
PDGFRB changes the state of ABI1 [PMID 1374684, 1381348, 1652056, 2466336, 2833705, 7543144 and 163 more]; ABI2, WASF1 [PMID 1374684, 1381348, 1652056, 2466336, 2833705, 7543144 and 151 more]; ADAP1 [PMID 1652056, 7982920, 8052307, 9029085, 9307042, 9593664 and 24 more]; AKT1 [PMID 1374684, 1381348, 1652056, 2466336, 2833705, 7543144 and 188 more]; AKT2 [PMID 1374684, 1381348, 1652056, 2466336, 2833705, 7543144 and 152 more]; AKT3 [PMID 1374684, 1381348, 1652056, 2466336, 2833705, 7543144 and 147 more]; APC, ARHGEF4 [PMID 1652056, 7982920, 8052307, 9029085, 9307042, 9593664 and 24 more]; ARAP3 [PMID 1652056, 7982920, 8052307, 9029085, 9307042, 9593664 and 24 more]; ARF6 [PMID 1652056, 7982920, 8052307, 9029085, 9307042, 9593664 and 27 more]; ARFGAP1 [PMID 1708307, 8125934, 8316840, 8903320, 9115251, 9388229 and 14 more]; BRK1, CYFIP2, NCKAP1, WASF2 [PMID 1374684, 1381348, 1652056, 2466336, 2833705, 7543144 and 159 more]; BTK [PMID 1374684, 1381348, 1652056, 2466336, 2833705, 7543144 and 159 more]; CALM1, CALM2, CALM3 [PMID 1708307, 8125934, 8316840, 8903320, 9115251, 9398617 and 16 more]; CHN2 [PMID 1708307, 8125934, 8316840, 8903320, 9115251, 9398617 and 14 more]; CYTH1 [PMID 1652056, 7982920, 8052307, 9029085, 9072969, 9307042 and 25 more]; CYTH2 [PMID 1652056, 7982920, 8052307, 9029085, 9072969, 9307042 and 27 more]; CYTH3 [PMID 1652056, 7982920, 8052307, 9029085, 9072969, 9307042 and 28 more]; DOK1 [PMID 1652056, 7982920, 8052307, 9029085, 9307042, 9593664 and 26 more]; EPS8 [PMID 1652056, 7982920, 8052307, 9029085, 9307042, 9593664 and 29 more]; GAB1 [PMID 1374684, 1381348, 1652056, 2466336, 2833705, 7543144 and 147 more]; GSN [PMID 1652056, 7982920, 8052307, 8744948, 9029085, 9307042 and 24 more]; HRAS [PMID 1371879, 1377053, 1379346, 1549362, 1569084, 1652056 and 214 more]; ITK [PMID 1374684, 1381348, 1652056, 2466336, 2833705, 7543144 and 147 more]; KRAS [PMID 1371879, 1377053, 1569084, 1708307, 1721591, 1898771 and 128 more]; MTOR [PMID 1652056, 7982920, 8052307, 9029085, 9307042, 9593664 and 27 more]; NFATC2 [PMID 1708307, 8125934, 8316840, 8903320, 9115251, 9398617 and 14 more]; NRAS [PMID 1371879, 1377053, 1379346, 1569084, 1708307, 1721591 and 136 more]; PDPK1 [PMID 1374684, 1381348, 1652056, 2466336, 2833705, 7543144 and 146 more]; PIK3CA [PMID 1652056, 7637810, 7982920, 8052307, 8086421, 8090789 and 32 more]; PRKCA [PMID 1708307, 8125934, 8316840, 8319594, 8486706, 8903320 and 22 more].
PDGFRB changes the state of PRKCB, PRKCG [PMID 1708307, 8125934, 8316840, 8319594, 8903320, 9115251 and 16 more]; PRKCD [PMID 1708307, 7935392, 8125934, 8316840, 8319594, 8903320 and 20 more]; PRKCE [PMID 1708307, 7737351, 8125934, 8316840, 8319594, 8486706 and 20 more]; PRKCH [PMID 1708307, 8125934, 8316840, 8319594, 8903320, 9115251 and 14 more]; PRKCQ [PMID 1708307, 3919143, 8125934, 8316840, 8319594, 8903320 and 20 more]; PRRT2 [PMID 1708307, 8125934, 8316840, 8903320, 9115251, 9398617 and 15 more]; RAC1 [PMID 1374684, 1381348, 1652056, 2466336, 2833705, 7543144 and 254 more]; RASGRP1 [PMID 1708307, 8125934, 8316840, 8903320, 9115251, 9398617 and 15 more]; RASGRP2 [PMID 1708307, 8125934, 8316840, 8903320, 9115251, 9398617 and 15 more]; RRAS [PMID 1708307, 8125934, 8316840, 8903320, 9115251, 9228027 and 22 more]; SGK1 [PMID 1652056, 7982920, 8052307, 9029085, 9307042, 9593664 and 25 more]; SOS1 [PMID 1374684, 1381348, 1652056, 2466336, 2833705, 7543144 and 167 more]; TRPC3 [PMID 1708307, 8125934, 8316840, 8903320, 9115251, 9398617 and 14 more]; VAV2 [PMID 1374684, 1381348, 1652056, 2466336, 2833705, 7543144 and 155 more].
PDPK1 changes the state of AKT1 [PMID 7637810, 8524413, 8617294, 8978681, 9065430, 9094314 and 1405 more].
PIK3CA changes the state of ABI1 [PMID 1374684, 1381348, 1652056, 2466336, 2833705, 7543144 and 164 more]; ABI2, WASF1 [PMID 1374684, 1381348, 1652056, 2466336, 2833705, 7543144 and 152 more]; ADAP1 [PMID 1652056, 7982920, 8052307, 8744948, 9029085, 9307042 and 26 more]; AKT1 [PMID 1374684, 1381348, 1652056, 2466336, 2833705, 7543144 and 701 more]; AKT2 [PMID 1374684, 1381348, 1652056, 2466336, 2833705, 7543144 and 152 more]; AKT3 [PMID 1374684, 1381348, 1652056, 2466336, 2833705, 7543144 and 145 more]; APC, ARHGEF4 [PMID 1652056, 7982920, 8052307, 8744948, 9029085, 9307042 and 26 more]; ARAP3 [PMID 1652056, 7982920, 8052307, 8744948, 9029085, 9307042 and 26 more]; ARF6 [PMID 1652056, 7982920, 8052307, 8744948, 9029085, 9307042 and 40 more]; BRK1, CYFIP2, NCKAP1, WASF2 [PMID 1374684, 1381348, 1652056, 2466336, 2833705, 7543144 and 160 more]; BTK [PMID 1374684, 1381348, 1652056, 2466336, 2833705, 7543144 and 164 more]; CYTH1 [PMID 1652056, 7982920, 8052307, 8744948, 9029085, 9072969 and 27 more]; CYTH2 [PMID 1652056, 7982920, 8052307, 8744948, 9029085, 9072969 and 29 more]; CYTH3 [PMID 1652056, 7982920, 8052307, 8744948, 9029085, 9072969 and 30 more]; DOK1 [PMID 1652056, 7982920, 8052307, 8744948, 9029085, 9307042 and 27 more]; EPS8 [PMID 1652056, 7982920, 8052307, 8744948, 9029085, 9307042 and 31 more]; GAB1 [PMID 1374684, 1381348, 1652056, 2466336, 2833705, 7543144 and 148 more]; GSN [PMID 1652056, 7982920, 8052307, 8744948, 9029085, 9307042 and 25 more]; HRAS [PMID 1549362, 1652056, 2116237, 2121370, 2833817, 7637787 and 57 more]; ITK [PMID 1374684, 1381348, 1652056, 2466336, 2833705, 7543144 and 148 more]; MTOR [PMID 1652056, 7982920, 8052307, 8744948, 9029085, 9307042 and 29 more]; PDPK1 [PMID 1374684, 1381348, 1652056, 2466336, 2833705, 7543144 and 148 more]; RAC1 [PMID 1374684, 1381348, 1652056, 2466336, 2833705, 7543144 and 277 more]; SGK1 [PMID 1652056, 7982920, 8052307, 8744948, 9029085, 9307042 and 27 more]; SOS1 [PMID 1374684, 1381348, 1652056, 2466336, 2833705, 7543144 and 168 more]; VAV2 [PMID 1374684, 1381348, 1652056, 2466336, 2833705, 7543144 and 157 more].
PIK3R1 changes the state of ABI1 [PMID 1372019, 1374684, 1381348, 1652056, 2466336, 2833705 and 169 more]; ABI2, WASF1 [PMID 1372019, 1374684, 1381348, 1652056, 2466336, 2833705 and 157 more]; ADAP1 [PMID 1652056, 7982920, 8052307, 8744948, 9029085, 9307042 and 26 more]; AKT1 [PMID 1372019, 1374684, 1381348, 1652056, 2466336, 2833705 and 1447 more]; AKT2 [PMID 1372019, 1374684, 1381348, 1652056, 2466336, 2833705 and 157 more]; AKT3 [PMID 1372019, 1374684, 1381348, 1652056, 2466336, 2833705 and 150 more]; APC, ARHGEF4 [PMID 1652056, 7982920, 8052307, 8744948, 9029085, 9307042 and 26 more]; ARAP3 [PMID 1652056, 7982920, 8052307, 8744948, 9029085, 9307042 and 26 more]; ARF6 [PMID 1652056, 7982920, 8052307, 8744948, 9029085, 9307042 and 40 more]; BRK1, CYFIP2, NCKAP1, WASF2 [PMID 1372019, 1374684, 1381348, 1652056, 2466336, 2833705 and 165 more]; BTK [PMID 1372019, 1374684, 1381348, 1652056, 2466336, 2833705 and 169 more]; CYTH1 [PMID 1652056, 7982920, 8052307, 8744948, 9029085, 9072969 and 27 more]; CYTH2 [PMID 1652056, 7982920, 8052307, 8744948, 9029085, 9072969 and 29 more]; CYTH3 [PMID 1652056, 7982920, 8052307, 8744948, 9029085, 9072969 and 30 more]; DOK1 [PMID 1652056, 7982920, 8052307, 8744948, 9029085, 9307042 and 27 more]; EPS8 [PMID 1652056, 7982920, 8052307, 8744948, 9029085, 9307042 and 31 more]; GAB1 [PMID 1372019, 1374684, 1381348, 1652056, 2466336, 2833705 and 153 more]; GSN, PIK3CA [PMID 1652056, 7982920, 8052307, 8744948, 9029085, 9307042 and 25 more]; HRAS [PMID 1549362, 1652056, 2116237, 2121370, 2833817, 7637787 and 57 more]; ITK [PMID 1372019, 1374684, 1381348, 1652056, 2466336, 2833705 and 153 more]; MTOR [PMID 1652056, 7982920, 8052307, 8744948, 9029085, 9307042 and 29 more]; PDPK1 [PMID 1372019, 1374684, 1381348, 1652056, 2466336, 2833705 and 153 more]; RAC1 [PMID 1372019, 1374684, 1381348, 1652056, 2466336, 2833705 and 351 more]; SGK1 [PMID 1652056, 7982920, 8052307, 8744948, 9029085, 9307042 and 27 more]; SOS1 [PMID 1372019, 1374684, 1381348, 1652056, 2466336, 2833705 and 173 more]; VAV2 [PMID 1372019, 1374684, 1381348, 1652056, 2466336, 2833705 and 162 more].
Each of PLCB1, PLCB2, PLCB3 changes the state of ARFGAP1 [PMID 1319997, 1708307, 2558572, 3144974, 8125934, 8316840 and 21 more]; CALM1, CALM2, CALM3 [PMID 1319997, 1708307, 2558572, 3144974, 8125934, 8316840 and 23 more]; CHN2 [PMID 1319997, 1708307, 2558572, 3144974, 8125934, 8316840 and 21 more]; HRAS [PMID 1319997, 1379346, 1708307, 2558572, 3144974, 7637786 and 51 more]; KRAS [PMID 1319997, 1708307, 2558572, 3144974, 8125934, 8316840 and 23 more]; NFATC2 [PMID 1319997, 1708307, 2558572, 3144974, 8125934, 8316840 and 21 more]; NRAS [PMID 1319997, 1379346, 1708307, 2558572, 3144974, 8125934 and 31 more]; PRKCA [PMID 1319997, 1333955, 1374290, 1376928, 1599430, 1644792 and 68 more]; PRKCB [PMID 1319997, 1333955, 1374290, 1376928, 1599430, 1644792 and 60 more]; PRKCD [PMID 1319997, 1333955, 1374290, 1376928, 1599430, 1644792 and 69 more]; PRKCE [PMID 1319997, 1333955, 1374290, 1376928, 1599430, 1644792 and 60 more]; PRKCG [PMID 1319997, 1333955, 1374290, 1376928, 1599430, 1644792 and 51 more]; PRKCH [PMID 1319997, 1333955, 1374290, 1376928, 1599430, 1644792 and 48 more]; PRKCQ [PMID 1319997, 1333955, 1374290, 1376928, 1599430, 1644792 and 62 more]; PRRT2 [PMID 1319997, 1708307, 2558572, 3144974, 8125934, 8316840 and 22 more]; RASGRP1 [PMID 1319997, 1333955, 1374290, 1376928, 1599430, 1644792 and 63 more]; RASGRP2 [PMID 1319997, 1333955, 1374290, 1376928, 1599430, 1644792 and 57 more]; RRAS [PMID 1319997, 1708307, 2558572, 3144974, 8125934, 8316840 and 29 more]; TRPC3 [PMID 1319997, 1333955, 1374290, 1376928, 1599430, 1644792 and 58 more].
PLCG1 changes the state of ARFGAP1 [PMID 1319997, 1708307, 2558572, 3144974, 8125934, 8316840 and 23 more]; CALM1, CALM2, CALM3 [PMID 1319997, 1708307, 2558572, 3144974, 8125934, 8316840 and 25 more]; CHN2 [PMID 1319997, 1708307, 2558572, 3144974, 8125934, 8316840 and 23 more]; HRAS [PMID 1319997, 1379346, 1708307, 2558572, 3144974, 7637786 and 53 more]; KRAS [PMID 1319997, 1708307, 2558572, 3144974, 8125934, 8316840 and 25 more]; NFATC2 [PMID 1319997, 1708307, 2558572, 3144974, 8125934, 8316840 and 23 more]; NRAS [PMID 1319997, 1379346, 1708307, 2558572, 3144974, 8125934 and 33 more]; PRKCA [PMID 1319997, 1333955, 1644792, 1708307, 2550068, 2558572 and 62 more]; PRKCB [PMID 1319997, 1333955, 1644792, 1708307, 2550068, 2558572 and 54 more]; PRKCD [PMID 1319997, 1333955, 1644792, 1708307, 2550068, 2558572 and 63 more]; PRKCE [PMID 1319997, 1333955, 1644792, 1708307, 2550068, 2558572 and 54 more]; PRKCG [PMID 1319997, 1333955, 1644792, 1708307, 2550068, 2558572 and 45 more]; PRKCH [PMID 1319997, 1333955, 1644792, 1708307, 2550068, 2558572 and 42 more]; PRKCQ [PMID 1319997, 1333955, 1644792, 1708307, 2550068, 2558572 and 56 more]; PRRT2 [PMID 1319997, 1708307, 2558572, 3144974, 8125934, 8316840 and 24 more]; RASGRP1 [PMID 1319997, 1333955, 1644792, 1708307, 2550068, 2558572 and 57 more]; RASGRP2 [PMID 1319997, 1333955, 1644792, 1708307, 2550068, 2558572 and 51 more]; RRAS [PMID 1319997, 1708307, 2558572, 3144974, 8125934, 8316840 and 31 more]; TRPC3 [PMID 1319997, 1333955, 1644792, 1708307, 2550068, 2558572 and 52 more].
PLCG2 changes the state of ARFGAP1 [PMID 1319997, 1708307, 2558572, 3144974, 8125934, 8316840 and 21 more]; CALM1, CALM2, CALM3 [PMID 1319997, 1708307, 2558572, 3144974, 8125934, 8316840 and 23 more]; CHN2 [PMID 1319997, 1708307, 2558572, 3144974, 8125934, 8316840 and 21 more]; HRAS [PMID 1319997, 1379346, 1708307, 2558572, 3144974, 7637786 and 51 more]; KRAS [PMID 1319997, 1708307, 2558572, 3144974, 8125934, 8316840 and 23 more]; NFATC2 [PMID 1319997, 1708307, 2558572, 3144974, 8125934, 8316840 and 21 more]; NRAS [PMID 1319997, 1379346, 1708307, 2558572, 3144974, 8125934 and 31 more]; PRKCA [PMID 1319997, 1333955, 1334462, 1374290, 1376928, 1599430 and 71 more]; PRKCB [PMID 1319997, 1333955, 1334462, 1374290, 1376928, 1599430 and 63 more]; PRKCD [PMID 1319997, 1333955, 1334462, 1374290, 1376928, 1599430 and 72 more]; PRKCE [PMID 1319997, 1333955, 1334462, 1374290, 1376928, 1599430 and 63 more]; PRKCG [PMID 1319997, 1333955, 1374290, 1376928, 1599430, 1644792 and 51 more]; PRKCH [PMID 1319997, 1333955, 1374290, 1376928, 1599430, 1644792 and 48 more]; PRKCQ [PMID 1319997, 1333955, 1334462, 1374290, 1376928, 1599430 and 65 more]; PRRT2 [PMID 1319997, 1708307, 2558572, 3144974, 8125934, 8316840 and 22 more]; RASGRP1 [PMID 1319997, 1333955, 1334462, 1374290, 1376928, 1599430 and 66 more]; RASGRP2 [PMID 1319997, 1333955, 1334462, 1374290, 1376928, 1599430 and 60 more]; RRAS [PMID 1319997, 1708307, 2558572, 3144974, 8125934, 8316840 and 29 more]; TRPC3 [PMID 1319997, 1333955, 1334462, 1374290, 1376928, 1599430 and 61 more].
PRKCQ changes the state of CALM1, CALM2, CALM3 [PMID 1883394, 8125934, 9846481, 10677043, 11287959, 11972023 and 13 more]; CAMK2A [PMID 1883394, 8125934, 9846481, 10677043, 10777564, 11287959 and 16 more]; CSNK1A1, NFATC3 [PMID 1883394, 8125934, 9630228, 9846481, 10677043, 11287959 and 11 more]; FKBP1A [PMID 1715244, 1883394, 8125934, 9846481, 10677043, 11287959 and 11 more]; MAPK1, MAPK3 [PMID 1330321, 1381507, 1883394, 7898932, 7992057, 8125934 and 88 more]; NFATC2 [PMID 1883394, 8125934, 9846481, 10677043, 10788511, 11030334 and 14 more]; NOS3 [PMID 1883394, 8125934, 9846481, 10677043, 11287959, 11972023 and 11 more]; PPP3CB [PMID 1883394, 8125934, 9846481, 10677043, 11287959, 11972023 and 11 more]; PRKCA [PMID 1883394, 8125934, 8486706, 8903320, 9296496, 9398617 and 21 more]; PRKCB [PMID 1883394, 8125934, 8903320, 9296496, 9846481, 10327068 and 16 more]; PRKCD [PMID 1883394, 8125934, 9846481, 10677043, 11171046, 11287959 and 12 more]; PRKCG [PMID 1883394, 8125934, 9296496, 9846481, 10677043, 11287959 and 12 more]; PRRT2 [PMID 1883394, 8125934, 9846481, 10677043, 11287959, 11532940 and 11 more]; PTK2B [PMID 1883394, 8125934, 9846481, 10677043, 11287959, 11972023 and 13 more]; PTK2 [PMID 1883394, 8125934, 9846481, 10583594, 10677043, 11287959 and 11 more]; RASGRP2 [PMID 1883394, 8125934, 9846481, 10677043, 10918068, 11287959 and 12 more]; SPHK1 [PMID 1883394, 8125934, 9846481, 10463951, 10677043, 11287959 and 11 more].
SHC1 changes the state of ABI1 [PMID 1374684, 1381348, 1652056, 2466336, 2833705, 7543144 and 163 more]; ABI2, WASF1 [PMID 1374684, 1381348, 1652056, 2466336, 2833705, 7543144 and 151 more]; ADAP1 [PMID 1652056, 7982920, 8052307, 9029085, 9307042, 9593664 and 24 more]; AKT1 [PMID 1374684, 1381348, 1652056, 2466336, 2833705, 7543144 and 184 more]; AKT2 [PMID 1374684, 1381348, 1652056, 2466336, 2833705, 7543144 and 149 more]; AKT3 [PMID 1374684, 1381348, 1652056, 2466336, 2833705, 7543144 and 144 more]; APC, ARHGEF4 [PMID 1652056, 7982920, 8052307, 9029085, 9307042, 9593664 and 24 more]; ARAP3 [PMID 1652056, 7982920, 8052307, 9029085, 9307042, 9593664 and 24 more]; ARF6 [PMID 1652056, 7982920, 8052307, 9029085, 9307042, 9593664 and 27 more]; BRK1, CYFIP2, NCKAP1, WASF2 [PMID 1374684, 1381348, 1652056, 2466336, 2833705, 7543144 and 159 more]; BTK [PMID 1374684, 1381348, 1652056, 2466336, 2833705, 7518558 and 157 more]; CYTH1 [PMID 1652056, 7982920, 8052307, 9029085, 9072969, 9307042 and 25 more]; CYTH2 [PMID 1652056, 7982920, 8052307, 9029085, 9072969, 9307042 and 27 more]; CYTH3 [PMID 1652056, 7982920, 8052307, 9029085, 9072969, 9307042 and 28 more]; DOK1 [PMID 1652056, 7982920, 8052307, 9029085, 9307042, 9593664 and 26 more]; EPS8 [PMID 1652056, 7982920, 8052307, 9029085, 9307042, 9593664 and 29 more]; GAB1 [PMID 1374684, 1381348, 1652056, 2466336, 2833705, 7543144 and 147 more]; GSN [PMID 1652056, 7982920, 8052307, 8744948, 9029085, 9307042 and 24 more]; HRAS [PMID 1371879, 1377053, 1379346, 1460037, 1532814, 1549362 and 245 more]; ITK [PMID 1652056, 7518558, 7982920, 8052307, 8629002, 8630736 and 29 more]; MTOR [PMID 1614535, 1652056, 7982920, 8052307, 9029085, 9307042 and 30 more]; PDPK1 [PMID 1374684, 1381348, 1652056, 2466336, 2833705, 7543144 and 146 more]; PIK3CA [PMID 1375946, 1381348, 1652056, 1718989, 7499247, 7508938 and 67 more]; RAC1 [PMID 1374684, 1381348, 1652056, 2466336, 2833705, 7543144 and 210 more]; SGK1 [PMID 1652056, 7982920, 8052307, 9029085, 9307042, 9593664 and 25 more]; SOS1 [PMID 1374684, 1381348, 1652056, 2466336, 2833705, 7543144 and 155 more]; VAV2 [PMID 1374684, 1381348, 1652056, 2466336, 2833705, 7543144 and 145 more].